RPS24: innate immunity interactions
Curated in InnateDB. Organism: Homo sapiens.

- RNF2 interacts with RPS24 (physical association). anti bait coimmunoprecipitation, epithelial cell, prostate gland, PMID 24457600; affinity chromatography technology, PMID 24457600